alginate degradation locus of Agrobacterium fabrum (PUL0155)

Experimentally studied polysaccharide utilization locus (dbCAN-PUL).
Substrate: alginate
Direction: degradation
Organism: Agrobacterium fabrum
Genome: AE007870.2, 11703-21103
Loci: atu3019-atu3026
Evidence: enzyme activity assay
PMID: 16545947
CAZyme families: PL15_1
Paper: A biosystem for alginate metabolism in Agrobacterium tumefaciens strain C58: molecular identification of Atu3025 as an exotype family PL-15 alginate lyase. 16545947, Res Microbiol. 2006 Sep;157(7):642-9. doi: 10.1016/j.resmic.2006.02.006. Epub 2006 Mar 2.

The Gram-negative bacterium Sphingomonas sp. strain A1 (strain A1) has a peculiar biosystem to directly import and depolymerize a macromolecule, alginate, which is encoded by a cluster of genes on the genome. We identified five clustered ORFs homologous to some genes of the strain A1 cluster in the genome of Agrobacterium tumefaciens strain C58 (strain C58). These ORFs are Atu3021, Atu3022, Atu3023, and Atu3024, encoding a putative sugar ABC transporter system and Atu3025, which encodes a putative alginate lyase. We analyzed the involvement of this gene cluster in alginate metabolism. Strain C58 cells grew significantly on low-molecular-weight (LMW) alginate (average molecular weight, 1000), and we detected specific alginate-induced expression of Atu3024 and Atu3025. This strain does not grow on alginate (average molecular weight, 25,600), suggesting that the strain C58 gene cluster is involved in importing and degrading LMW alginate. One protein, Atu3025, purified from strain C58, was identified as an alginate lyase, and the enzyme overexpressed in Escherichia coli was further characterized. Atu3025 released monosaccharides specifically from alginate most efficiently at pH 7.3 and 30 degrees C through a beta-elimination reaction, indicating that Atu3025 is an exotype alginate lyase potentially involved in the assimilation of LMW alginate in strain C58.

Genes in order:

Atu3019, 1-537 (-): conserved hypothetical protein
Atu3020, 969-1679 (+): transcription factor, GntR,DBD-SUPERFAMILY + 0039384
Atu3021, 1710-2825 (+): transporter, TC 3.A.1.1.10
Atu3022, 2822-3751 (+): transporter, TC 3.A.1.1.10
Atu3023, 3763-4644 (+): transporter, TC 3.A.1.1.10
Atu3024, 4705-6234 (+): transporter, TC 3.A.1.1.10
Atu3025, 6306-8636 (+): CAZyme, PL15_1
Atu3026, 8652-9401 (+): short chain dehydrogenase